Caption: A. In tumour cells, positively charged RNase A binds with negatively charged tumour tissue (due to the presence of anion phosphatidylserine residues on the surface of tumour blood vessels) and penetrate into the cells. RNase A-mediated increase in miRNA levels in tumour cells may be a result of the activity of RNase A or its proteolytic fragment as a transcription activator. Apparently RNase A displays some properties of homologous angiogenin, which was shown to stimulate ribosomal RNA transcription and protein synthesis and thus can possibly act as a transcriptional activator in tumour cells. B. The primary tumour site is a source of extracellular nucleoprotein complexes, in particular miRNA/Ago2 complexes , . Recent studies have shown a large number of small (∼20–30 nt) RNAs, originated from tRNAs, rRNA, snoRNAs and snRNAs, that are able to associate with Ago2 and perform the regulatory role by RNAi pathway . In the bloodstream RNase A, whose concentration in the bloodstream is maintained by daily intramuscular injections, may generate short fragments of extracellular RNAs (tRNAs, rRNAs, snoRNAs, snRNAs), that may competitively displace miRNAs from nucleoprotein complexes, resulting in the degradation of released miRNAs by RNase A.
Paper: MicroRNA Drop in the Bloodstream and MicroRNA Boost in the Tumour Caused by Treatment with Ribonuclease A Leads to an Attenuation of Tumour Malignancy. Nadezhda Mironova, et al. PLoS One. 2013;8(12):e83482. PMC3875445, F6
Pathway figure: MicroRNA Drop in the Bloodstream and MicroRNA Boost in the Tumour Caused by Treatment with Ribonuclease A Leads to an Attenuation of Tumour Malignancy
